EC 4.2.1.55: 3-hydroxybutyryl-CoA dehydratase

Reaction catalysed:
- (3R)-3-hydroxybutanoyl-CoA = (2E)-butenoyl-CoA + H2O
Other names: crotonase
Comments:
- Also acts on crotonoyl thioesters of pantetheine and acyl-carrier protein.
Class: Lyases (EC 4.-.-.-) > Carbon-oxygen lyases (EC 4.2.-.-) > Hydro-lyases (EC 4.2.1.-)
Rhea reactions: (3R)-3-hydroxybutanoyl-CoA = (2E)-butenoyl-CoA + H2O (RHEA:17849)

Swiss-Prot proteins (3 in 2 organisms):
- Methylorubrum extorquens (strain ATCC 14718 / DSM 1338 / JCM 2805 / NCIMB 9133 / AM1) (Methylobacterium extorquens): croR (C5AZ74)
- Mycobacterium tuberculosis (strain ATCC 25618 / H37Rv): htdX (O53664), htdZ (P9WNP3)
